A pathway in Mus musculus.

How the pathway is wired (the order is not curated; it follows the arrows of the diagram):
1. Il6ra -> Il6st
2. Tyk2 -> Tyk2
3. Jak2 -> Il6st
4. Jak2 -> Jak2
5. Jak2 -> Shc1
6. Jak2 -> Ptpn11
7. Il6st is linked to Il6st
8. Il6st -> Erbb2
9. Erbb2 -> Erbb2
10. Erbb2 -> Shc1
11. Shc1 -> Grb2
12. Grb2 -> Ptpn11
13. Grb2 -> Gab2
14. Grb2 -> Gab1
15. Ptpn11 -> Socs3
16. Ptpn11 -> Gab2
17. Ptpn11 -> Gab1
18. Ptpn11 -> Ptk2b
19. Ptpn11 is linked to Ptk2b
20. Ptpn11 -> Stat3
21. Gab1 -> PIK3R1
22. Ptk2b -> Gab1
23. Stat3 -> Pik3r2
24. Stat3 -> Stat3
25. Stat3 -> Mapk1
26. Jak1 -> Btk
27. Jak1 -> Jak1
28. Jak1 -> Tec
29. Jak1 -> Ptpn11
30. Tec -> Ptpn11
31. Rac1 -> Vav1
32. Hck -> Hck
33. Prkcd -> Stat3
34. Hras1 -> Pik3r2
35. D -> Bad
36. Sgk (Sgk1) -> Sgk (Sgk1) (dashed line)
37. Stat1 -> Stat1
38. D -> Stat3
39. Map3k7 -> Map2k6
40. Nlk -> Nlk
41. Cebpb -> Cebpb
42. Erbb3 -> Shc1
43. D -> Hck
44. D -> Cdk5
45. Cdk5 -> MAPT
46. D -> Mapkapk2
47. Mapkapk2 -> Hspb1
48. Nfkb1 -> Nfkb1 (dashed line)
49. Nfkb1 -> Cebpb
50. Map3k7 -> Map3k7 (dashed line)
51. Mapk14 -> Mapk14 (dashed line)
52. D -> Mapk14
53. Ep300 -> Stat3
54. D is linked to Il6st
55. D is linked to D
56. D -> Tec

Also drawn, without a connecting line: Ppp2r1a; Ppp2r1b; Ppp2r2a; Ppp2r2b; Ppp2ca; Ppp2cb; Ppp2r2c; 3222402P14Rik (Ppp2r3a); Ppp2r5a; Ppp2r4 (Ptpa); Ppp2r5c; Ppp2r5b; Ppp2r5d; Ppp2r5e; Cdk5r1; Stat3; Stat1

Members (99): Ppp2r2c, Foxo1, Il6ra, Pik3r1, Map2k1, Ptk2b, Fes, Ppp2r3a, Stat3, Casp9, Gab1, Ppp2r5c, Cdk9, Pik3r2, Ncoa1, Mapkapk2, Gsk3b, Socs3, Map2k6, Casp3, Shc1, Stat5a, Ppp2cb, Cebpb, Il6, Sos1, Erbb3, Il6st, Eif2a, Fos, Erbb2, Mapk14, Ppp2ca, Bad, Ppp2r1b, Pxn, Stat1, Jun, Btk, Fyn, Mapk1, Grb2, Map3k7, Hdac1, Cdk5r1, Ptpn11, Akt1, Jak1, Sgk1, Hnf1a, Inpp5d, Ar, Nfkb1, Daxx, Raf1, Mapk8, Rps6kb1, Tyk2, Mapt, Hras, Ptk2, Map3k4, Ppp2r2a, Cd40, Rps6ka2, Fgr, Mapk3, Plcg1, Rb1, Ppp2r2b, Vav1, Tec, Stat5b, Inppl1, Hspb1, Eif4ebp1, Gab2, Map2k2, Ppp2r5d, Rac1, Hsp90aa1, Ep300, Jak2, Foxo4, Ppp2r5a, Ppp2r1a, Map2k4, Bmx, Eif4e, Ppp2r5b, Nlk, Crebbp, Prkcd, Ptpa, Hck, Foxo3, Cdk5, Lyn, Ppp2r5e

Pathway name: IL-6 signaling pathway
Mus musculus pathway, WikiPathways WP387
Classified as: interleukin-6 signaling pathway

IL-6 signaling pathway. NetPath is a collaborative project between PandeyLab at Johns Hopkins University and the Institute of Bioinformatics. If you use this pathway, please cite the NetPath website until the pathway is published.

Diagram labels: Accession Number: NetPath 18; Receptor; Ligand; Molecule in the pathway; Proteins in a complex interaction; Enzyme complex; Molecular association; (Protein-Protein interaction); Reactions through unknown mechanisms/molecules; Autophosphorylation; Acetylation; Deacetylation; Glycosylation; Methylation; CY->EN; Demethylation; Early Endosomes; Palmitoylation; Phosphorylation; Dephosphorylation; Proteolytic cleavage; Sumoylation; CY->NU; Desumoylation; Ubiquitination; Deubiquitination; Activation; Inhibition; Complex formation; Recruitment; Control; Translocation; Cytoplasm; Extracellular; Endosome; Endoplasmic reticulum; Golgi apparatus; Mitochondrion; Nucleus; Plasma membrane